Pathway: malonyl-CoA biosynthesis
Organism: Clostridium perfringens (strain ATCC 13124 / DSM 756 / JCM 1290 / NCIMB 6125 / NCTC 8237 / Type A)

Class: Lipid metabolism

Sub-pathway: malonyl-CoA from acetyl-CoA
Step 1 of 1: Acetyl-coenzyme A carboxylase carboxyl transferase subunit alpha, gene accA (CPF_1332), UniProt Q0TRG2, EC 2.1.3.15
  N(6)-carboxybiotinyl-L-lysyl-[protein] + acetyl-CoA = N(6)-biotinyl-L-lysyl-[protein] + malonyl-CoA [RHEA:54728]
  Location: Cytoplasm
  Function: Component of the acetyl coenzyme A carboxylase (ACC) complex. First, biotin carboxylase catalyzes the carboxylation of biotin on its carrier protein (BCCP) and then the CO(2) group is transferred by the carboxyltransferase to acetyl-CoA to form malonyl-CoA.
  Evidence for the pathway: by sequence model
Step 1 of 1: Acetyl-coenzyme A carboxylase carboxyl transferase subunit beta, gene accD (CPF_1331), UniProt Q0TRG3, EC 2.1.3.15
  N(6)-carboxybiotinyl-L-lysyl-[protein] + acetyl-CoA = N(6)-biotinyl-L-lysyl-[protein] + malonyl-CoA [RHEA:54728]
  Cofactors: Zn(2+)
  Location: Cytoplasm
  Evidence for the pathway: by sequence model
